Renal tubule morphogenesis following injury enabled by wnt9b Drer
GO-CAM causal activity model. Organism: Danio rerio.
Gene products: wnt4, wnt9b

Activities:
1. activity of wnt9b [PMID 41582707]
   is causally upstream of or within renal tubule morphogenesis [PMID 41582707]
2. activity of wnt4 [PMID 41582707]
   is causally upstream of or within renal tubule morphogenesis [PMID 41582707]